One subsystem of iAM_Pc455, a genome-scale metabolic model of Plasmodium cynomolgi strain B: 3 reactions and 3 genes.
The model file names no subsystems; reactions are grouped by the subsystem or pathway that their identifiers have in BiGG, VMH, KEGG or MetaCyc, so a group may be only a fragment of its pathway.

1. GDP-L-fucose synthase, EC 1.1.1.271
   GDP-4-dehydro-6-deoxy-D-mannose + H+ + Nicotinamide adenine dinucleotide phosphate - reduced -> GDP-L-fucose + Nicotinamide adenine dinucleotide phosphate  (cytosol)
   Genes: PCYB_082380

2. Mannose 1 phosphate guanylyltransferase, EC 2.7.7.13
   GTP + H+ + D-Mannose 1-phosphate -> GDP-D-mannose + Diphosphate  (cytosol)
   Genes: PCYB_133630

3. Aldehyde Reductase, EC 1.1.1.21
   D-Glucose + H+ + Nicotinamide adenine dinucleotide - reduced -> Nicotinamide adenine dinucleotide + D-Sorbitol  (cytosol)
   Genes: PCYB_111600

Subsystem: Fructose and mannose metabolism